A drug group

## Class
Antiviral
DG03029  Anti-influenza virus agent

The drug group described above: Neuraminidase inhibitor
KEGG drug group DG02842

## Members
Zanamivir
D00902  Zanamivir (USP/INN)  <US>
D01937  Zanamivir hydrate (JAN)  <JP>
Oseltamivir
D08306  Oseltamivir (INN)
D00900  Oseltamivir phosphate (JAN/USP)  <JP/US>
D03829  Peramivir (USAN/INN); Peramivir hydrate (JAN)  <JP/US>
Laninamivir
D09410  Laninamivir (INN)
D09547  Laninamivir octanoate hydrate (JAN)  <JP>

## Comment
ATC code: J05AH
